Text mining of the figure suggests these Homo sapiens genes: GSTA2, GSTA3, GSTA1, GSTO1, GSTM2, GSTA4, GSTM4, GSTM1, GSTP1, GSTM3, GSTZ1, GSTM5, GSTA5, GSTT2, GSTT2B, GSTO2, GSTK1

Caption: Scheme of the in silico analysis leading to SNP identification and KASPar™ analysis.
Paper: Phylogenetic Origin of Primary and Secondary Metabolic Pathway Genes Revealed by C. maxima and C. reticulata Diagnostic SNPs. Milena do Amaral, et al. Front Plant Sci. 2019;10:1128. PMC6771394, F1
Pathway figure: Scheme of the in silico analysis leading to SNP identification and KASPar™ analysis
